MNXR174132: uridine diphosphoglucose-glucosyldeoxyribonucleate beta-glucosyltransferase

Reaction: UDP (MNXM1102128) + a beta-D-glucosyl-(1->4)-beta-D-glucosyl-hydroxymethylcytosine in DNA (MNXM18119) = UDP-alpha-D-glucose (MNXM1364019) + Glycosylated-Hydroxymethylcytosine-DNAs (MNXM526032)
Not balanced or not checked.
Compounds:
- UDP (MNXM1102128; chebi:58223), C9H11N2O12P2, charge -3, SMILES O=C1C=CN([C@@H]2O[C@H](COP(=O)([O-])OP(=O)([O-])[O-])[C@@H](O)[C@H]2O)C(=O)N1
- a beta-D-glucosyl-(1->4)-beta-D-glucosyl-hydroxymethylcytosine in DNA (MNXM18119; metacycM:Gluc-Glycosyl-Hydroxymethylcytosine-DNAs), C22H33N3O21P2*2, charge -2, SMILES [*]OP(=O)([O-])OC[C@H]1O[C@@H](N2C=C(CO[C@@H]3O[C@H](CO)[C@@H](O[C@@H]4O[C@H](CO)[C@@H](O)[C@H](O)[C@H]4O)[C@H](O)[C@H]3O)C(N)=NC2=O)C[C@@H]1OP(=O)([O-])O[*]
- UDP-alpha-D-glucose (MNXM1364019; chebi:58885), C15H22N2O17P2, charge -2, SMILES O=C1C=CN([C@@H]2O[C@H](COP(=O)([O-])OP(=O)([O-])O[C@H]3O[C@H](CO)[C@@H](O)[C@H](O)[C@H]3O)[C@@H](O)[C@H]2O)C(=O)N1
- Glycosylated-Hydroxymethylcytosine-DNAs (MNXM526032; seedM:cpd27191), C16H23N3O17P2*2, charge -2, SMILES [*]OP(=O)([O-])OC[C@H]1O[C@@H](N2C=C(COC3OC(CO)C(O)C(O)C3O)C(N)=NC2=O)[C@H](O)[C@@H]1OP(=O)([O-])O[*]
EC numbers: 2.4.1.28 (glucosyl-DNA beta-glucosyltransferase)

The same reaction in each source database:
- ModelSEED rxn17592 (uridine diphosphoglucose-glucosyldeoxyribonucleate beta-glucosyltransferase; 2.4.1.28-RXN.c; T6-beta-glucosyl transferase; T6-glucosyl-HMC-beta-glucosyl transferase; UDP-glucose:D-glucosyl-DNA beta-D-glucosyltransferase; glucosyl-DNA beta-glucosyltransferase): Glycosylated-Hydroxymethylcytosine-DNAs + UDP-GLUCOSE = UDP + Gluc-Glycosyl-Hydroxymethylcytosine-DNAs
